MNXR163039: Transfer RNA uracil54 5-methyltransferase

Reaction: TRNA containing ribothymidine at position 54 (MNXM1094316) + S-adenosyl-L-homocysteine (MNXM1102167) = TRNA containing uridine at position 54 (MNXM1094320) + S-adenosyl-L-methionine (MNXM1363767)
Not balanced or not checked.
Compounds:
- TRNA containing ribothymidine at position 54 (MNXM1094316; biggM:trnarib)
- S-adenosyl-L-homocysteine (MNXM1102167; chebi:57856), C14H20N6O5S, charge 0, SMILES NC1=NC=NC2=C1N=CN2[C@@H]1O[C@H](CSCC[C@H]([NH3+])C(=O)[O-])[C@@H](O)[C@H]1O
- TRNA containing uridine at position 54 (MNXM1094320; biggM:trnauri)
- S-adenosyl-L-methionine (MNXM1363767; chebi:59789), C15H23N6O5S, charge 1, SMILES C[S+](CC[C@H]([NH3+])C(=O)[O-])C[C@H]1O[C@@H](N2C=NC3=C2N=CN=C3N)[C@H](O)[C@@H]1O

The same reaction in each source database:
- BiGG TRNAUMT (Transfer RNA uracil54 5-methyltransferase): S-Adenosyl-L-homocysteine + H+ + TRNA containing ribothymidine at position 54 = S-Adenosyl-L-methionine + TRNA containing uridine at position 54
